A KEGG ortholog group

[Pathways]
  Polycomb repressive complex (map03083)
  Signaling pathways regulating pluripotency of stem cells (map04550)

[Diseases]
  Turnpenny-Fry syndrome (H02611)

[Functional classification]
  KEGG Orthology (KO) > Brite Hierarchies > Protein families: genetic information processing > Chromosome and associated proteins
  Chromosome and associated proteins > Eukaryotic type > Histone modification proteins > Polycomb repressive complex (PRC) and associated proteins > Canonical PRC1 (PRC1.2/1.4)

The ortholog described above: polycomb group RING finger protein 2
KEGG ortholog K11460
Symbol: PCGF2, RNF110

[Genes in model organisms]
  Homo sapiens (human): PCGF2
  Mus musculus (house mouse): Pcgf2
  Rattus norvegicus (rat): 103692755, 134479587, Pcgf2

[References]
  Miyazaki M et al. Polycomb group gene mel-18 regulates early T progenitor expansion by maintaining the expression of Hes-1, a target of the Notch pathway. J Immunol 174:2507-16 (2005) doi:10.4049/jimmunol.174.5.2507
  Cao R et al. Role of Bmi-1 and Ring1A in H2A ubiquitylation and Hox gene silencing. Mol Cell 20:845-54 (2005) doi:10.1016/j.molcel.2005.12.002
